Putrescine degradation: steps and enzymes across species

Class: Amine and polyamine degradation. Curated in 67 organisms.

Members:
- Spermidine copper dependent amine oxidase 1 (EC 1.4.3.-), 2 proteins: a primary methyl amine + O2 + H2O = an aldehyde + H2O2 + NH4(+)
- Spermidine copper dependent amine oxidase 2 (EC 1.4.3.-), 2 proteins: a primary methyl amine + O2 + H2O = an aldehyde + H2O2 + NH4(+)
- Putrescine importer PuuP, 1 protein: putrescine(in) + H(+)(in) = putrescine(out) + H(+)(out)
- Copper amine oxidase 2 (EC 1.4.3.21, 1.4.3.22, 1.4.3.10), 1 protein: a primary methyl amine + O2 + H2O = an aldehyde + H2O2 + NH4(+); putrescine + O2 + H2O = 4-aminobutanal + H2O2 + NH4(+); cadaverine + O2 + H2O = 5-aminopentanal + H2O2 + NH4(+); histamine + O2 + H2O = imidazole-4-acetaldehyde + H2O2 + NH4(+)
- Amine oxidase [copper-containing] alpha 2, peroxisomal (EC 1.4.3.21), 1 protein: a primary methyl amine + O2 + H2O = an aldehyde + H2O2 + NH4(+)
- Amine oxidase [copper-containing] alpha 3, peroxisomal (EC 1.4.3.21), 1 protein: a primary methyl amine + O2 + H2O = an aldehyde + H2O2 + NH4(+)
- Amine oxidase [copper-containing] gamma 1 (EC 1.4.3.21), 1 protein: a primary methyl amine + O2 + H2O = an aldehyde + H2O2 + NH4(+)
- Amine oxidase [copper-containing] gamma 2 (EC 1.4.3.21), 1 protein: a primary methyl amine + O2 + H2O = an aldehyde + H2O2 + NH4(+)
- Amine oxidase [copper-containing] zeta, peroxisomal (EC 1.4.3.21), 1 protein: a primary methyl amine + O2 + H2O = an aldehyde + H2O2 + NH4(+)
- Diamine oxidase [copper-containing] 1, peroxisomal (EC 1.4.3.-, 1.4.3.21), 1 protein: a primary methyl amine + O2 + H2O = an aldehyde + H2O2 + NH4(+); N-methylputrescine + O2 + H2O = 4-methylaminobutanal + H2O2 + NH4(+)
- Gamma-glutamylpolyamine synthetase GlnA2 (EC 6.3.1.-), 1 protein: putrescine + L-glutamate + ATP = gamma-L-glutamylputrescine + ADP + phosphate + H(+); spermine + L-glutamate + ATP = gamma-L-glutamylspermine + ADP + phosphate + H(+); spermidine + L-glutamate + ATP = gamma-L-glutamylspermidine + ADP + phosphate + H(+); cadaverine + L-glutamate + ATP = gamma-L-glutamylcadaverine + ADP + phosphate + H(+)
- Gamma-glutamylpolyamine synthetase GlnA3 (EC 6.3.1.-), 1 protein: spermine + L-glutamate + ATP = gamma-L-glutamylspermine + ADP + phosphate + H(+); spermidine + L-glutamate + ATP = gamma-L-glutamylspermidine + ADP + phosphate + H(+); putrescine + L-glutamate + ATP = gamma-L-glutamylputrescine + ADP + phosphate + H(+); cadaverine + L-glutamate + ATP = gamma-L-glutamylcadaverine + ADP + phosphate + H(+)
Regulators:
- HTH-type transcriptional regulator PuuR, 2 proteins

Sub-pathway: 4-aminobutanal from putrescine (transaminase route)
Members:
- Putrescine--pyruvate aminotransferase (EC 2.6.1.113), 1 protein: putrescine + pyruvate = 4-aminobutanal + L-alanine
Step 1 of 1:
- Putrescine aminotransferase (EC 2.6.1.82, 2.6.1.29), 47 proteins: an alkane-alpha,omega-diamine + 2-oxoglutarate = an omega-aminoaldehyde + L-glutamate; putrescine + 2-oxoglutarate = 1-pyrroline + L-glutamate + H2O; cadaverine + 2-oxoglutarate = 5-aminopentanal + L-glutamate

Sub-pathway: 4-aminobutanoate from 4-aminobutanal
Step 1 of 1:
- Gamma-aminobutyraldehyde dehydrogenase (EC 1.2.1.19, 1.2.1.-), 37 proteins: 4-aminobutanal + NAD(+) + H2O = 4-aminobutanoate + NADH + 2 H(+); 5-aminopentanal + NAD(+) + H2O = 5-aminopentanoate + NADH + 2 H(+)
- Gamma-glutamyl-gamma-aminobutyraldehyde dehydrogenase (EC 1.2.1.99, 1.2.1.19, 1.2.1.24), 1 protein: 4-(gamma-L-glutamylamino)butanal + NAD(+) + H2O = 4-(gamma-L-glutamylamino)butanoate + NADH + 2 H(+); 4-(gamma-L-glutamylamino)butanal + NADP(+) + H2O = 4-(gamma-L-glutamylamino)butanoate + NADPH + 2 H(+); 4-aminobutanal + NAD(+) + H2O = 4-aminobutanoate + NADH + 2 H(+); succinate semialdehyde + NAD(+) + H2O = succinate + NADH + 2 H(+); 3-hydroxypropanal + NAD(+) + H2O = 3-hydroxypropanoate + NADH + 2 H(+); 3-hydroxypropanal + NADP(+) + H2O = 3-hydroxypropanoate + NADPH + 2 H(+); 3-methylbutanal + NAD(+) + H2O = 3-methylbutanoate + NADH + 2 H(+); 3-methylbutanal + NADP(+) + H2O = 3-methylbutanoate + NADPH + 2 H(+); propanal + NAD(+) + H2O = propanoate + NADH + 2 H(+); propanal + NADP(+) + H2O = propanoate + NADPH + 2 H(+); butanal + NAD(+) + H2O = butanoate + NADH + 2 H(+); butanal + NADP(+) + H2O = butanoate + NADPH + 2 H(+); pentanal + NAD(+) + H2O = pentanoate + NADH + 2 H(+); pentanal + NADP(+) + H2O = pentanoate + NADPH + 2 H(+); benzaldehyde + NAD(+) + H2O = benzoate + NADH + 2 H(+); benzaldehyde + NADP(+) + H2O = benzoate + NADPH + 2 H(+); furfural + NAD(+) + H2O = 2-furoate + NADH + 2 H(+); furfural + NADP(+) + H2O = 2-furoate + NADPH + 2 H(+); acetaldehyde + NAD(+) + H2O = acetate + NADH + 2 H(+); acetaldehyde + NADP(+) + H2O = acetate + NADPH + 2 H(+)

Sub-pathway: 4-aminobutanoate from putrescine
Members:
- Gamma-glutamylputrescine synthetase (EC 6.3.1.11), 1 protein: putrescine + L-glutamate + ATP = gamma-L-glutamylputrescine + ADP + phosphate + H(+)
Step 1 of 4:
- Gamma-glutamylputrescine synthetase PuuA (EC 6.3.1.11), 1 protein: putrescine + L-glutamate + ATP = gamma-L-glutamylputrescine + ADP + phosphate + H(+)
Step 2 of 4:
- Gamma-glutamylputrescine oxidoreductase (EC 1.4.3.-), 1 protein: gamma-L-glutamylputrescine + O2 + H2O = 4-(gamma-L-glutamylamino)butanal + H2O2 + NH4(+)
Step 3 of 4:
- Gamma-glutamyl-gamma-aminobutyraldehyde dehydrogenase (EC 1.2.1.99, 1.2.1.19, 1.2.1.24), 1 protein: 4-(gamma-L-glutamylamino)butanal + NAD(+) + H2O = 4-(gamma-L-glutamylamino)butanoate + NADH + 2 H(+); 4-(gamma-L-glutamylamino)butanal + NADP(+) + H2O = 4-(gamma-L-glutamylamino)butanoate + NADPH + 2 H(+); 4-aminobutanal + NAD(+) + H2O = 4-aminobutanoate + NADH + 2 H(+); succinate semialdehyde + NAD(+) + H2O = succinate + NADH + 2 H(+); 3-hydroxypropanal + NAD(+) + H2O = 3-hydroxypropanoate + NADH + 2 H(+); 3-hydroxypropanal + NADP(+) + H2O = 3-hydroxypropanoate + NADPH + 2 H(+); 3-methylbutanal + NAD(+) + H2O = 3-methylbutanoate + NADH + 2 H(+); 3-methylbutanal + NADP(+) + H2O = 3-methylbutanoate + NADPH + 2 H(+); propanal + NAD(+) + H2O = propanoate + NADH + 2 H(+); propanal + NADP(+) + H2O = propanoate + NADPH + 2 H(+); butanal + NAD(+) + H2O = butanoate + NADH + 2 H(+); butanal + NADP(+) + H2O = butanoate + NADPH + 2 H(+); pentanal + NAD(+) + H2O = pentanoate + NADH + 2 H(+); pentanal + NADP(+) + H2O = pentanoate + NADPH + 2 H(+); benzaldehyde + NAD(+) + H2O = benzoate + NADH + 2 H(+); benzaldehyde + NADP(+) + H2O = benzoate + NADPH + 2 H(+); furfural + NAD(+) + H2O = 2-furoate + NADH + 2 H(+); furfural + NADP(+) + H2O = 2-furoate + NADPH + 2 H(+); acetaldehyde + NAD(+) + H2O = acetate + NADH + 2 H(+); acetaldehyde + NADP(+) + H2O = acetate + NADPH + 2 H(+)
Step 4 of 4:
- Gamma-glutamyl-gamma-aminobutyrate hydrolase (EC 3.5.1.94), 3 proteins: 4-(gamma-L-glutamylamino)butanoate + H2O = 4-aminobutanoate + L-glutamate
- Gamma-glutamyl-gamma-aminobutyrate hydrolase PuuD (EC 3.5.1.94), 1 protein: 4-(gamma-L-glutamylamino)butanoate + H2O = 4-aminobutanoate + L-glutamate

Sub-pathway: N-acetylputrescine from putrescine
Step 1 of 1:
- Diamine acetyltransferase 1 (EC 2.3.1.57), 8 proteins: an alkane-alpha,omega-diamine + acetyl-CoA = an N-acetylalkane-alpha,omega-diamine + CoA + H(+); spermidine + acetyl-CoA = N(1)-acetylspermidine + CoA + H(+); spermine + acetyl-CoA = N(1)-acetylspermine + CoA + H(+)
- Diamine acetyltransferase (EC 2.3.1.57), 1 protein: an alkane-alpha,omega-diamine + acetyl-CoA = an N-acetylalkane-alpha,omega-diamine + CoA + H(+)

Sub-pathway: succinate semialdehyde from 4-aminobutanoate
Members:
- 4-aminobutyrate aminotransferase PuuE (EC 2.6.1.19), 1 protein: 4-aminobutanoate + 2-oxoglutarate = succinate semialdehyde + L-glutamate
